MNXR175698: R282-RXN.c

Reaction: a reduced two electron carrier + cyclohex-1-ene-1-carbonyl-CoA = cyclohexane-1-carbonyl-CoA + Acceptor
Not balanced or not checked.

The same reaction in each source database:
- ModelSEED rxn20703 (R282-RXN.c): Cyclohexane-1-carboxyl-CoA + Acceptor = Cyclohex-1-ene-1-carboxyl-CoA + Donor-H2
